Pathway figure: Proposed model of the STAC3 signaling pathway in the regulation of mitochondrial membrane potential, StAR processing and testosterone synthesis in LCs
Paper: Testicular STAC3 regulates Leydig cell steroidogenesis through potentiating mitochondrial membrane potential and StAR processing. Xingyu Bi, et al. Cell Tissue Res. 2021;384(1):195-209. PMC8016781, F6
